EC 5.3.1.5: xylose isomerase

Other names: D-xylose aldose-ketose-isomerase; D-xylose isomerase; D-xylose ketoisomerase; D-xylose ketol-isomerase
Class: Isomerases (EC 5.-.-.-) > Intramolecular oxidoreductases (EC 5.3.-.-) > Interconverting aldoses and ketoses (EC 5.3.1.-)
Reaction catalysed:
- alpha-D-xylose = alpha-D-xylulofuranose
Rhea reactions: alpha-D-xylose = alpha-D-xylulofuranose (RHEA:22816); alpha-D-glucose = alpha-D-fructose (RHEA:28546)
Comments:
- Contains two divalent metal ions, preferably magnesium, located at different metal-binding sites within the active site.
- The enzyme catalyzes the interconversion of aldose and ketose sugars with broad substrate specificity.
- The enzyme binds the closed form of its sugar substrate (in the case of xylose and glucose, only the alpha anomer) and catalyzes ring opening to generate a form of open-chain conformation that is coordinated to one of the metal sites.
- Isomerization proceeds via a hydride-shift mechanism.
Cofactors recorded on its proteins: Mg(2+) (192), Mn(2+) (3), Co(2+) (3)

Swiss-Prot proteins (198 in 194 organisms):
- Actinobacillus pleuropneumoniae serotype 3 (strain JL03): xylA (B0BTI9)
- Actinobacillus pleuropneumoniae serotype 5b (strain L20): xylA (A3N3K2)
- Actinobacillus pleuropneumoniae serotype 7 (strain AP76): xylA (B3H2X9)
- Actinobacillus succinogenes (strain ATCC 55618 / DSM 22257 / CCUG 43843 / 130Z): xylA (A6VLM8)
- Actinoplanes missouriensis (strain ATCC 14538 / DSM 43046 / CBS 188.64 / JCM 3121 / NBRC 102363 / NCIMB 12654 / NRRL B-3342 / UNCC 431): xylA (P12851)
- Actinoplanes sp. (strain ATCC 31351 / 3876) (Ampullariella sp.): xylA (P10654)
- Agrobacterium fabrum (strain C58 / ATCC 33970) (Agrobacterium tumefaciens (strain C58)): xylA (Q8U7G6)
- Arabidopsis thaliana (Mouse-ear cress): XYLA (Q9FKK7)
- Arthrobacter sp. (strain FB24): xylA (A0JXN9)
- Arthrobacter sp. (strain NRRL B3728): xylA (P12070)
- Bacillus cereus (strain ATCC 10987 / NRS 248): xylA (Q739D2)
- Bacillus licheniformis (strain ATCC 14580 / DSM 13 / JCM 2505 / CCUG 7422 / NBRC 12200 / NCIMB 9375 / NCTC 10341 / NRRL NRS-1264 / Gibson 46): xylA (P77832)
- Bacillus pumilus (strain SAFR-032): xylA (A8FE33)
- Bacillus sp. (strain LW2): xylA (P54272)
- Bacillus spizizenii (strain ATCC 23059 / NRRL B-14472 / W23) (Bacillus subtilis subsp. spizizenii): xylA (E0TVS5)
- Bacillus subtilis (strain 168): xylA (P0CI80)
- Bacillus velezensis (strain DSM 23117 / BGSC 10A6 / LMG 26770 / FZB42) (Bacillus amyloliquefaciens subsp. plantarum): xylA (A7Z522)
- Bacteroides fragilis (strain ATCC 25285 / DSM 2151 / CCUG 4856 / JCM 11019 / LMG 10263 / NCTC 9343 / Onslow / VPI 2553 / EN-2): xylA (Q5LCV9)
- Bacteroides fragilis (strain YCH46): xylA (Q64U20)
- Bacteroides thetaiotaomicron (strain ATCC 29148 / DSM 2079 / JCM 5827 / CCUG 10774 / NCTC 10582 / VPI-5482 / E50): xylA (Q8A9M2)
- Bifidobacterium adolescentis (strain ATCC 15703 / DSM 20083 / NCTC 11814 / E194a): xylA (A1A0H0)
- Bifidobacterium longum (strain DJO10A): xylA (B3DR33)
- Bifidobacterium longum (strain NCC 2705): xylA (Q8G3Q1)
- Bradyrhizobium diazoefficiens (strain JCM 10833 / BCRC 13528 / IAM 13628 / NBRC 14792 / USDA 110): xylA (Q89VC7)
- Brucella abortus (strain 2308): xylA (Q2YMQ2)
- Brucella abortus (strain S19): xylA (B2SA37)
- Brucella abortus biovar 1 (strain 9-941): xylA (Q57EI4)
- Brucella anthropi (strain ATCC 49188 / DSM 6882 / CCUG 24695 / JCM 21032 / LMG 3331 / NBRC 15819 / NCTC 12168 / Alc 37) (Ochrobactrum anthropi): xylA (A6X4G3)
- Brucella canis (strain ATCC 23365 / NCTC 10854 / RM-666): xylA (A9M9H3)
- Brucella melitensis biotype 1 (strain ATCC 23456 / CCUG 17765 / NCTC 10094 / 16M): xylA (Q8YFX5)
- Brucella melitensis biotype 2 (strain ATCC 23457): xylA (C0RHQ0)
- Brucella ovis (strain ATCC 25840 / 63/290 / NCTC 10512): xylA (A5VPA1)
- Brucella suis (strain ATCC 23445 / NCTC 10510): xylA (B0CKM9)
- Brucella suis biovar 1 (strain 1330): xylA (Q8G204)
- Burkholderia ambifaria (strain ATCC BAA-244 / DSM 16087 / CCUG 44356 / LMG 19182 / AMMD) (Burkholderia cepacia (strain AMMD)): xylA (Q0B1U7)
- Burkholderia ambifaria (strain MC40-6): xylA (B1Z405)
- Burkholderia cenocepacia (strain ATCC BAA-245 / DSM 16553 / LMG 16656 / NCTC 13227 / J2315 / CF5610) (Burkholderia cepacia (strain J2315)): xylA (B4ENA5)
- Burkholderia cenocepacia (strain HI2424): xylA (A0KE56)
- Burkholderia multivorans (strain ATCC 17616 / 249): xylA (A9ARG7)
- Burkholderia orbicola (strain AU 1054): xylA (Q1BG90)
- Burkholderia orbicola (strain MC0-3): xylA (B1KB47)
- Burkholderia thailandensis (strain ATCC 700388 / DSM 13276 / CCUG 48851 / CIP 106301 / E264): xylA (Q2SW40)
- Burkholderia vietnamiensis (strain G4 / LMG 22486) (Burkholderia cepacia (strain R1808)): xylA (A4JSU5)
- Caldanaerobacter subterraneus subsp. yonseiensis (Thermoanaerobacter yonseiensis): xylA (Q9KGU2)
- Caldicellulosiruptor bescii (strain ATCC BAA-1888 / DSM 6725 / KCTC 15123 / Z-1320) (Anaerocellum thermophilum): xylA (B9MPG8)
- Cereibacter sphaeroides (strain ATCC 17023 / DSM 158 / JCM 6121 / CCUG 31486 / LMG 2827 / NBRC 12203 / NCIMB 8253 / ATH 2.4.1.) (Rhodobacter sphaeroides): xylA (Q3IYM4)
- Cereibacter sphaeroides (strain ATCC 17025 / ATH 2.4.3) (Rhodobacter sphaeroides): xylA (A4WVT8)
- Cereibacter sphaeroides (strain ATCC 17029 / ATH 2.4.9) (Rhodobacter sphaeroides): xylA (A3PNM4)
- Cereibacter sphaeroides (strain KD131 / KCTC 12085) (Rhodobacter sphaeroides): xylA (B9KPP8)
- Chelativorans sp. (strain BNC1): xylA (Q11EH9)
- Clavibacter michiganensis subsp. michiganensis (strain NCPPB 382): xylA (A5CPC1)
- Clavibacter sepedonicus (Clavibacter michiganensis subsp. sepedonicus): xylA (B0RIF1)
- Cronobacter sakazakii (strain ATCC BAA-894) (Enterobacter sakazakii): xylA (A7MNI5)
- Dinoroseobacter shibae (strain DSM 16493 / NCIMB 14021 / DFL 12): xylA (A8LP53)
- Enterobacter sp. (strain 638): xylA (A4W566)
- Enterococcus faecalis (strain ATCC 700802 / V583): xylA (Q7C3R3)
- Escherichia coli (strain 55989 / EAEC): xylA (B7L6Y0)
- Escherichia coli (strain ATCC 8739 / DSM 1576 / NBRC 3972 / NCIMB 8545 / WDCM 00012 / Crooks): xylA (B1IZM7)
- Escherichia coli (strain K12 / DH10B): xylA (B1X8I1)
- Escherichia coli (strain K12 / MC4100 / BW2952): xylA (C4ZXF6)
- Escherichia coli (strain K12): xylA (P00944)
- Escherichia coli (strain SE11): xylA (B6I3D6)
- Escherichia coli (strain SMS-3-5 / SECEC): xylA (B1LJC7)
- Escherichia coli O127:H6 (strain E2348/69 / EPEC): xylA (B7ULC6)
- Escherichia coli O139:H28 (strain E24377A / ETEC): xylA (A7ZTB2)
- Escherichia coli O157:H7: xylA (Q7A9X4)
- Escherichia coli O157:H7 (strain EC4115 / EHEC): xylA (B5YVL8)
- Escherichia coli O17:K52:H18 (strain UMN026 / ExPEC): xylA (B7NEL7)
- Escherichia coli O45:K1 (strain S88 / ExPEC): xylA (B7MES1)
- Escherichia coli O6:H1 (strain CFT073 / ATCC 700928 / UPEC): xylA (Q8FCE3)
- Escherichia coli O6:K15:H31 (strain 536 / UPEC): xylA (Q0TBN7)
- Escherichia coli O7:K1 (strain IAI39 / ExPEC): xylA (B7NP65)
- Escherichia coli O8 (strain IAI1): xylA (B7M3I8)
- Escherichia coli O81 (strain ED1a): xylA (B7N1L9)
- Escherichia coli O9:H4 (strain HS): xylA (A8A623)
- Escherichia fergusonii (strain ATCC 35469 / DSM 13698 / CCUG 18766 / IAM 14443 / JCM 21226 / LMG 7866 / NBRC 102419 / NCTC 12128 / CDC 0568-73): xylA (B7LTH9)
- Fervidobacterium gondwanense: xylA (Q6T6K9)
- Geobacillus kaustophilus (strain HTA426): xylA (Q5KYS6)
- Geobacillus stearothermophilus (Bacillus stearothermophilus): xylA (P54273)
- Geobacillus thermodenitrificans (strain NG80-2): xylA (A4IP67)
- Gillisella ampelina (strain ATCC BAA-846 / DSM 112012 / S4) (Agrobacterium vitis): xylA (B9JSR6)
- Haemophilus influenzae (strain 86-028NP): xylA (Q4QLI2)
- Haemophilus influenzae (strain ATCC 51907 / DSM 11121 / KW20 / Rd): xylA (P44398)
- Haemophilus influenzae (strain PittEE): xylA (A5UCZ3)
- Haemophilus influenzae (strain PittGG): xylA (A5UIN7)
- Halalkalibacterium halodurans (strain ATCC BAA-125 / DSM 18197 / FERM 7344 / JCM 9153 / C-125) (Bacillus halodurans): xylA (Q9K993)
- Histophilus somni (strain 2336) (Haemophilus somnus): xylA (B0UT19)
- Hordeum vulgare (Barley): XYLA (Q40082)
- Klebsiella pneumoniae: xylA (P29442)
- Lactiplantibacillus pentosus (Lactobacillus pentosus): xylA (P21938)
- Lactococcus lactis subsp. cremoris (strain SK11): xylA (Q02Y75)
- Lactococcus lactis subsp. lactis (strain IL1403) (Streptococcus lactis): xylA (Q9CFG7)
- Levilactobacillus brevis (Lactobacillus brevis): xylA (P29443)
- Levilactobacillus brevis (strain ATCC 367 / BCRC 12310 / CIP 105137 / JCM 1170 / LMG 11437 / NCIMB 947 / NCTC 947) (Lactobacillus brevis): xylA (Q03TX3)
- Listeria welshimeri serovar 6b (strain ATCC 35897 / DSM 20650 / CCUG 15529 / CIP 8149 / NCTC 11857 / SLCC 5334 / V8): xylA (A0AF79)
- Mannheimia succiniciproducens (strain KCTC 0769BP / MBEL55E): xylA (Q65PY0)
- Marinomonas sp. (strain MWYL1): xylA (A6VWH1)
- Mesorhizobium japonicum (strain LMG 29417 / CECT 9101 / MAFF 303099) (Mesorhizobium loti (strain MAFF 303099)): xylA (Q98CR8)
- Novosphingobium aromaticivorans (strain ATCC 700278 / DSM 12444 / CCUG 56034 / CIP 105152 / NBRC 16084 / F199): xylA (Q2GAB9)
- Oceanobacillus iheyensis (strain DSM 14371 / CIP 107618 / JCM 11309 / KCTC 3954 / HTE831): xylA (Q8ELU7)
- Paraburkholderia phymatum (strain DSM 17167 / CIP 108236 / LMG 21445 / STM815) (Burkholderia phymatum): xylA (B2JFE9)
- Paraburkholderia phytofirmans (strain DSM 17436 / LMG 22146 / PsJN) (Burkholderia phytofirmans): xylA (B2T929)
- Paraburkholderia xenovorans (strain LB400): xylA (Q13RB8)
- Pectobacterium atrosepticum (strain SCRI 1043 / ATCC BAA-672) (Erwinia carotovora subsp. atroseptica): xylA (Q6DB05)
- Pectobacterium carotovorum subsp. carotovorum (strain PC1): xylA (C6DIH5)
- Pediococcus pentosaceus (strain ATCC 25745 / CCUG 21536 / LMG 10740 / 183-1w): xylA (Q03HN1)
- Phocaeicola vulgatus (strain ATCC 8482 / DSM 1447 / JCM 5826 / CCUG 4940 / NBRC 14291 / NCTC 11154) (Bacteroides vulgatus): xylA (A6L792)
- Photobacterium profundum (strain SS9): xylA (Q6LUY7)
- Photorhabdus laumondii subsp. laumondii (strain DSM 15139 / CIP 105565 / TT01) (Photorhabdus luminescens subsp. laumondii): xylA (Q7N4P7)
- Priestia megaterium (strain DSM 319 / IMG 1521) (Bacillus megaterium): xylA (O08325)
- Pseudarthrobacter chlorophenolicus (strain ATCC 700700 / DSM 12829 / CIP 107037 / JCM 12360 / KCTC 9906 / NCIMB 13794 / A6) (Arthrobacter chlorophenolicus): xylA (B8HA51)
- Pseudoalteromonas atlantica (strain T6c / ATCC BAA-1087): xylA (Q15PG0)
- Pseudomonas fluorescens (strain Pf0-1): xylA (Q3KDW0)
- Pseudomonas fluorescens (strain SBW25): xylA (C3K8E3)
- Pseudomonas savastanoi pv. phaseolicola (strain 1448A / Race 6) (Pseudomonas syringae pv. phaseolicola (strain 1448A / Race 6)): xylA (Q48J73)
- Pseudomonas syringae pv. syringae (strain B728a): xylA (Q4ZSF5)
- Pseudomonas syringae pv. tomato (strain ATCC BAA-871 / DC3000): xylA (Q880Z4)
- Rhizobium etli (strain ATCC 51251 / DSM 11541 / JCM 21823 / NBRC 15573 / CFN 42): xylA (Q2K433)
- Rhizobium etli (strain CIAT 652): xylA (B3Q0R5)
- Rhizobium johnstonii (strain DSM 114642 / LMG 32736 / 3841) (Rhizobium leguminosarum bv. viciae): xylA (Q1MBL8)
- Rhizobium leguminosarum bv. trifolii (strain WSM2304): xylA (B5ZQV6)
- Rhizobium meliloti (strain 1021) (Ensifer meliloti) (Sinorhizobium meliloti): xylA (Q92LW9)
- Rhizobium rhizogenes (strain K84 / ATCC BAA-868) (Agrobacterium radiobacter): xylA (B9JAF5)
- Rhodopirellula baltica (strain DSM 10527 / NCIMB 13988 / SH1): xylA (Q7UVG2)
- Roseobacter denitrificans (strain ATCC 33942 / OCh 114) (Erythrobacter sp. (strain OCh 114)) (Roseobacter denitrificans): xylA (Q162B6)
- Ruegeria pomeroyi (strain ATCC 700808 / DSM 15171 / DSS-3) (Silicibacter pomeroyi): xylA (Q5LV46)
- Ruegeria sp. (strain TM1040) (Silicibacter sp.): xylA (Q1GKQ4)
- Ruminococcus flavefaciens: xylA (Q9S306)
- Salmonella agona (strain SL483): xylA (B5EX72)
- Salmonella choleraesuis (strain SC-B67): xylA (Q57IG0)
- Salmonella dublin (strain CT_02021853): xylA (B5FLD6)
- Salmonella enteritidis PT4 (strain P125109): xylA (B5R4P8)
- Salmonella gallinarum (strain 287/91 / NCTC 13346): xylA (B5RGL6)
- Salmonella heidelberg (strain SL476): xylA (B4T952)
- Salmonella newport (strain SL254): xylA (B4SWK9)
- Salmonella paratyphi A (strain ATCC 9150 / SARB42): xylA (Q5PLM6)
- Salmonella paratyphi B (strain ATCC BAA-1250 / SPB7): xylA (A9MUV0)
- Salmonella paratyphi C (strain RKS4594): xylA (C0Q1C2)
- Salmonella schwarzengrund (strain CVM19633): xylA (B4TZ55)
- Salmonella typhi: xylA (Q7C637)
- Salmonella typhimurium (strain LT2 / SGSC1412 / ATCC 700720): xylA (Q8ZL90)
- Serratia proteamaculans (strain 568): xylA (A8G7W8)
- Shigella boydii serotype 18 (strain CDC 3083-94 / BS512): xylA (B2U560)
- Shigella boydii serotype 4 (strain Sb227): xylA (Q31V53)
- Shigella sonnei (strain Ss046): xylA (Q3YVV0)
- Shouchella clausii (strain KSM-K16) (Alkalihalobacillus clausii): xylA (Q5WKJ3)
- Sinorhizobium fredii (strain NBRC 101917 / NGR234): xylA (C3M8Y0)
- Sinorhizobium medicae (strain WSM419) (Ensifer medicae): xylA (A6UD89)
- Solibacter usitatus (strain Ellin6076): xylA (Q022S9)
- Staphylococcus xylosus: xylA (P27157)
- Streptomyces albus G: xylA (P24299)
- Streptomyces avermitilis (strain ATCC 31267 / DSM 46492 / JCM 5070 / NBRC 14893 / NCIMB 12804 / NRRL 8165 / MA-4680): xylA (Q93HF3)
- Streptomyces coelicolor (strain ATCC BAA-471 / A3(2) / M145): xylA (Q9L0B8)
- Streptomyces corchorusii (Streptomyces chibaensis): xylA (Q9S3Z4)
- Streptomyces diastaticus: xylA (P50910)
- Streptomyces lividans: xylA (Q9RFM4)
- Streptomyces murinus: xylA (P37031)
- Streptomyces olivaceoviridis (Streptomyces corchorusii): xylA (Q93RJ9)
- Streptomyces olivochromogenes: xylA (P15587)
- Streptomyces pseudogriseolus (Streptomyces gancidicus) (Streptomyces rubiginosus): xylA (P24300)
- Streptomyces rochei (Streptomyces parvullus): xylA (P22857)
- Streptomyces sp. (strain NCL 82-5-1): xylA (P19149)
- Streptomyces thermocyaneoviolaceus: xylA (Q9L558)
- Streptomyces violaceoruber: xylA (P14405)
- Streptomyces violaceusniger: xylA (P09033)
- Tetragenococcus halophilus (Pediococcus halophilus): xylA (O82845)
- Thermoanaerobacter pseudethanolicus (strain ATCC 33223 / 39E) (Clostridium thermohydrosulfuricum): xylA (P22842)
- Thermoanaerobacter sp. (strain X514): xylA (B0K1L3)
- Thermoanaerobacterium saccharolyticum: xylA (P30435)
- Thermoanaerobacterium thermosaccharolyticum (strain ATCC 7956 / DSM 571 / NCIMB 9385 / NCA 3814 / NCTC 13789 / WDCM 00135 / 2032) (Clostridium thermosaccharolyticum): xylA (P29441)
- Thermoanaerobacterium thermosulfurigenes (Clostridium thermosulfurogenes): xylA (P19148)
- Thermotoga maritima (strain ATCC 43589 / DSM 3109 / JCM 10099 / NBRC 100826 / MSB8): xylA (Q9X1Z5)
- Thermotoga neapolitana: xylA (P45687)
- Thermotoga neapolitana (strain ATCC 49049 / DSM 4359 / NBRC 107923 / NS-E): xylA (B9K7G3)
- Thermotoga petrophila (strain ATCC BAA-488 / DSM 13995 / JCM 10881 / RKU-1): xylA (A5ILR5)
- Thermotoga sp. (strain RQ2): xylA (B1LB08)
- Thermus caldophilus: xylA (P56681)
- Thermus thermophilus (strain ATCC 27634 / DSM 579 / HB8): xylA (P26997)
- Xanthomonas campestris pv. campestris (strain 8004): xylA1 (Q4UTU6), xylA2 (Q4UNZ4)
- Xanthomonas campestris pv. campestris (strain ATCC 33913 / DSM 3586 / NCPPB 528 / LMG 568 / P 25): xylA1 (Q8P9T9), xylA2 (Q8P3H1)
- Xanthomonas citri pv. citri (strain 306): xylA1 (Q8PLL9), xylA2 (Q8PEW5)
- Xanthomonas euvesicatoria pv. vesicatoria (strain 85-10) (Xanthomonas campestris pv. vesicatoria): xylA1 (Q3BMF2)
- Xanthomonas oryzae pv. oryzae (strain KACC10331 / KXO85): xylA1 (Q5GYQ7), xylA2 (Q5GUF2)
- Xanthomonas oryzae pv. oryzae (strain MAFF 311018): xylA1 (Q2NXR2)
- Yersinia enterocolitica serotype O:8 / biotype 1B (strain NCTC 13174 / 8081): xylA (A1JT10)
- Yersinia pestis: xylA (Q8Z9Z1)
- Yersinia pestis (strain Pestoides F): xylA (A4TS63)
- Yersinia pestis bv. Antiqua (strain Angola): xylA (A9R5Q1)
- Yersinia pestis bv. Antiqua (strain Antiqua): xylA (Q1C0D3)
- Yersinia pestis bv. Antiqua (strain Nepal516): xylA (Q1CDB8)
- Yersinia pseudotuberculosis serotype I (strain IP32953): xylA (Q663Y3)
- Yersinia pseudotuberculosis serotype IB (strain PB1/+): xylA (B2K7D2)
- Yersinia pseudotuberculosis serotype O:1b (strain IP 31758): xylA (A7FP68)
- Yersinia pseudotuberculosis serotype O:3 (strain YPIII): xylA (B1JH40)
